Caption: Exosomal ncRNAs-mediated immune regulation. (1) Macrophages-derived exosomal miR-501-3p facilitates tumor invasion and metastasis. Hypoxia can upregulate miR-301a-3p expression by modulating HIF-1a and HIF-2a, thus inhibiting the PTEN/PI3K-γ signaling pathway and promoting tumor invasion, migration, and epithelial-mesenchymal transition (EMT). (2) Tumor-derived exosomal miR-9 and miR-181a consequently affect proliferation of myeloid-derived suppressor cells (MDSCs) to promote tumorigenesis. Also, these MDSCs inhibit the activation of T cells. (3) Antigens can be encapsulated in exosomes and delivered to dendritic cells (DCs). Then, DCs activate T cells to initiate the immune response. Tumor-derived exosomes can inhibit the differentiation of MDSCs into DCs. DCs-derived exosomes facilitate the release of IFN-γ, which subsequently inhibits tumorigenesis. (4) Tumor-derived exosomal miR-21 and miR-29a can target TLRs to provoke pro-tumoral inflammation, rendering tumor growth and metastasis. Tumor-derived exosomal miR-203, targeting TLR4 in DC cells, downregulated the expression of TLR4 and related cytokines, such as PD-L1, TGF-β, and VEGF. (5) Tumor-derived exosomal miR-20a-5p and miR-891a inhibit Th1 and Th17 cell differentiation while increasing the activity of regulatory T cells (Tregs). (6) CAF-derived exosomal lncH19 can be transferred into tumor cells to activate Wnt/β-catenin signaling via serving as a ceRNA for miR-141. (7) Tumor-derived exosomal circUHRF1 can elevate the expression of TIM-3 on the surface of NKs, thus inhibiting the cytotoxicity of NKs.
Paper: Crosstalk of Exosomal Non-Coding RNAs in The Tumor Microenvironment: Novel Frontiers. Zimo Jia, et al. Front Immunol. 2022;13:900155. PMC9162146, F3
Pathway figure: Crosstalk of Exosomal Non-Coding RNAs in The Tumor Microenvironment: Novel Frontiers
